MNK1-eIF4F complex

Organism: Homo sapiens

Subunits:
Eukaryotic initiation factor 4A-I (EIF4A1, UniProt P60842), EC 3.6.4.13. ATP-dependent RNA helicase which is a subunit of the eIF4F complex involved in cap recognition and is required for mRNA binding to ribosome. In the current model of translation initiation, eIF4A unwinds RNA secondary structures in the 5'-UTR of mRNAs which is necessary to allow efficient binding of the small ribosomal subunit, and subsequent scanning for the initiator codon.
Eukaryotic translation initiation factor 4E (EIF4E, UniProt P06730)
MAP kinase-interacting serine/threonine-protein kinase 1 (MKNK1, UniProt Q9BUB5), EC 2.7.11.1. May play a role in the response to environmental stress and cytokines. Appears to regulate transcription by phosphorylating EIF4E, thus increasing the affinity of this protein for the 7-methylguanosine-containing mRNA cap